Pathway figure: Metabolic pathway for UDP-galactose synthesis using galactokinase and glucose-1-phosphate uridyltransferase [8]
Paper: Metabolic engineering of microbes for oligosaccharide and polysaccharide synthesis. Anne Ruffing, et al. Microb Cell Fact. 2006;5:25-25. PMC1544344, Figure 2

Caption: Metabolic pathway for UDP-galactose synthesis using galactokinase and glucose-1-phosphate uridyltransferase [8]. Enzymes – 1: glucose-1-phosphate uridyltransferase (GalU), 2: pyrophosphatase (ppa), 3: galactokinase (GalK), 4: galactose-1-phosphate uridyltransferase (GalT), 5: α1,4-galactosyltransferase (lgtC).
